MNXR162930: DTDP-3-amino-3,6-dideoxy-alpha-D-galactopyranose 3-N-acetyltransferase

Reaction: DTDP-3-amino-3,6-dideoxy-alpha-D-galactopyranose (MNXM1092924) + acetyl-CoA (MNXM1104266) = DTDP-3-acetamido-alpha-D-fucose (MNXM1092931) + CoA (MNXM727276)
Not balanced or not checked.
Compounds:
- DTDP-3-amino-3,6-dideoxy-alpha-D-galactopyranose (MNXM1092924; biggM:dtdp3a36ddgalp)
- acetyl-CoA (MNXM1104266; chebi:57288), C23H34N7O17P3S, charge -4, SMILES CC(=O)SCCNC(=O)CCNC(=O)[C@H](O)C(C)(C)COP(=O)([O-])OP(=O)([O-])OC[C@H]1O[C@@H](N2C=NC3=C2N=CN=C3N)[C@H](O)[C@@H]1OP(=O)([O-])[O-]
- DTDP-3-acetamido-alpha-D-fucose (MNXM1092931; biggM:dtdpquip3nac)
- CoA (MNXM727276; chebi:57287), C21H32N7O16P3S, charge -4, SMILES CC(C)(COP(=O)([O-])OP(=O)([O-])OC[C@H]1O[C@@H](N2C=NC3=C2N=CN=C3N)[C@H](O)[C@@H]1OP(=O)([O-])[O-])[C@@H](O)C(=O)NCCC(=O)NCCS

The same reaction in each source database:
- BiGG TDPGALPACT (DTDP-3-amino-3,6-dideoxy-alpha-D-galactopyranose 3-N-acetyltransferase): Coenzyme A + H+ + DTDP-3-acetamido-alpha-D-fucose = Acetyl-CoA + DTDP-3-amino-3,6-dideoxy-alpha-D-galactopyranose
